A drug

[Properties]
Type: Monoclonal antibody combination
Component: Daratumumab, (Hyaluronidase | Hyaluronidase (human recombinant))

[Efficacy]
Antineoplastic

[Diseases]
Multiple myeloma
Light chain amyloidosis

This drug is Daratumumab and hyaluronidase.
KEGG drug D11967
Also called: Daratumumab (genetical recombination) and vorhyaluronidase alfa (genetical recombination); Daratumumab and hyaluronidase-fihj; Darzalex faspro (TN); Darzquro (TN)

[Classification]
Anatomical Therapeutic Chemical (ATC) classification > L ANTINEOPLASTIC AND IMMUNOMODULATING AGENTS > L01 ANTINEOPLASTIC AGENTS > L01F MONOCLONAL ANTIBODIES AND ANTIBODY DRUG CONJUGATES > L01FC CD38 (Clusters of Differentiation 38) inhibitors > L01FC01 Daratumumab
USP drug classification > Antineoplastics > Monoclonal Antibody/Antibody-Drug Conjugate > Anti-CD38 Antibodies > Daratumumab/ Hyaluronidase
Therapeutic category of drugs in Japan > 4  Agents affecting cellular function > 42  Antineoplastics > 429  Miscellaneous > 4291  Other Antitumors
New drug approvals in Japan [br08318.html] > Drugs with new active ingredients

[Comment]
Treatment of light chain (AL) amyloidosis
Therapeutic category: 4291
ATC code: L01FC01
Product: D11967<JP/US>

[Cross-references]
PubChem: 497620380
